Pathway figure: Computed Reaction Energy Profile (ΔG in kcal mol–1) for the Pathway through the Lowest-Energy Intramolecular Michael Addition Transition Structure Leading to the Morphan Core Computed at COSMO(DCM)-ZORA-M06-2X/TZ2P//COSMO(DCM)-ZORA-BLYP-D3(BJ)/DZP
Paper: PMC8796237
